Organism: Picosynechococcus sp. (strain ATCC 27264 / PCC 7002 / PR-6) (Agmenellum quadruplicatum)

Sub-pathway: D-ribose 5-phosphate from D-ribulose 5-phosphate (non-oxidative stage)
Step 1 of 1: Ribose-5-phosphate isomerase A, gene rpiA (SYNPCC7002_A1269), UniProt B1XL11, EC 5.3.1.6
  aldehydo-D-ribose 5-phosphate = D-ribulose 5-phosphate [RHEA:14657]
  Function: Catalyzes the reversible conversion of ribose-5-phosphate to ribulose 5-phosphate.
  Evidence for the pathway: by sequence model

Pathway: pentose phosphate pathway (carbohydrate degradation) in Picosynechococcus sp. (strain ATCC 27264 / PCC 7002 / PR-6) (Agmenellum quadruplicatum).
